PDGFRA: pathway-derived functional interactions
Reactome functional interaction network. Organism: Homo sapiens.

- PDGFRA acts on [activation, catalysis] JAK1, SHC1.
- PDGFRA acts on [activation, predicted] RAF1.
- PDGFRA acts on [activation, same complex, shared input] GRB2, PIK3CA, PIK3R1, PLCG1, SOS1, STAT1, STAT3.
- PDGFRA acts on [activation] JAK2.
- PDGFRA acts on [catalysis] HRAS, KRAS, NRAS, RASA1.
- PDGFRA is acted on by [activation] IL1RAP, IL1RL1, IL33, IRAK1, IRAK4, MYD88, TRAF6.
- PDGFRA is acted on by [catalysis, inhibition, same complex, shared input] PDGFA, PDGFB.
- PDGFRA is acted on by [catalysis] PTPN12.
- PDGFRA is acted on by [expression control] CTCF, EP300, GATA2, JUN, JUND, PAX1, POU5F1.
- PDGFRA is functionally linked, without direction, to [same complex, shared input] BCAR1, CAV1, CAV3, CRK, CRKL, EGF, GRB7, ITGAV, NCK1, NCK2, NGF, PDGFC, PDGFD, PDGFRB, PIK3CB, PIK3R2, PTPN11, RAPGEF1, SHB, SHF, SRC, STAT5A, STAT5B, STAT6.
- PDGFRA is functionally linked, without direction, to [same complex] IGF-I, YWHAH.